A mathematical model

Component x
  values: mu2 = 0.03, c = 0.025, p1 = 0.1245, g1 = 2e-07, s1 = 0
  d(x)/dtau = c * y - mu2 * x + p1 * x * z / (g1 + z) + s1
Component y
  values: y = 1, r2 = 0.18, a = 1, b = 1e-09, g2 = 100000
  d(y)/dtau = r2 * y * (1 - b * y) - a * x * y / (g2 + y)
Component z
  values: mu3 = 10, p2 = 5, g3 = 1000, s2 = 0
  d(z)/dtau = p2 * x * y / (g3 + y) - mu3 * z + s2

This is Modelling Immunotherapy of the Tumour-Immune Interaction (CellML model).

Publication: PMID 9785481

This model has been recoded using the nondimensionalized equations. This was suggested by the author to help with solving the problem, due to its very stiff nature. Some but not all output from the paper can be reproduced by this model. Values of s1 and s2 have been set to zero to represent a non-treatment situation. A value of 0.025 has been given to the variable c, which defines the antigenicity of the tumour, to represent the middle of the range given for this parameter. The model may be re-parameterised to give other relevant outputs, for example, if s1 is greater than 0 while s2 equals 0, the model can simulate adoptive cellular immunotherapy. This version is known to run in PCEnv and COR, and passes all unit checks (being non-dimensionalized).
Cancer is one of the leading causes of death in the world, yet little is understood about the mechanisms which underlie its establishment and destruction. While surgery and/or chemo- and radiotherapy are an important part of treating cancer, they do not represent an 100% effective cure, and often patients will experience a relapse. There is a great motivation to find preventative measures and more effective treatment strategies for cancer, and efforts are being channeled into immunotherapy. Immunotherapy refers to the use of cytokines in the treatment of cancer.
Cytokines are protein hormones that mediate both natural and specific immunity. They are mainly produced by activated T lymphocytes during cellular mediated immune responses. Interleukin-2 (IL-2) is the main cytokine responsible for lymphocyte activation, growth, and differnetiation. It is produced by CD4+ (or helper) T cells and to a lesser extent, by CD8+ (or cytotoxic) T cells. Because IL-2 acts on the same cells that produce it, it is referred to as an autocrine growth factor, although it can also act on nearby T cells, making it a paracrine growth factor. In clinical trials, IL-2 has been shown to enhance CD8+ T cell activity at different disease stages. Also, natural killer (NK) cell activity is restored and CD4+ and CD8+ T cell populations expand.
Adoptive cellular immunotherapy (ACI) refers to the injection of cultured immune cells that have anti-tumour activity into a patient with a tumour. Large amounts of IL-2 are also introduced in one of two ways:
1) LAK-(lymphocyte-activated killer cell) therapy - These cells are derived from in vitro culturing with high concentrations of IL-2 of peripheral blood leukocytes removed from patients with tumours. The LAKs are then injected back into the patient at the cancer site. These cells are mainly thaought to be NK cells.
2) TIL-(tumour infiltrating lymphocyte) therapy - These cells are derived from lymphocytes recovered from the patient's tumours. They are then incubated with high concentrations of IL-2 in vitro and are comprised of activated NK cells and CD8+ T cells. They are then injected back into the patient at the tumour site.
Kirschner and Panetta use ideas from pre-existing mathematical models of tumour-immune dymanics and combine them in the simple model shown in below. They define three populations:
1) the activated immune system cells, which include CD8+ T cells, macrophages and NK cells, and are called effector cells;
2) the tumour cells; and
3) the concentration of IL-2.
The mathematical model describes the interactions between the effector cells, tumour cells and the cytokine IL-2.
The model has been described here in CellML (the raw CellML description of the Kirscher and Panetta 1998 model can be downloaded in various formats as described in ).
The complete original paper reference is cited below:
Modeling immunotherapy of the tumor - immune interaction, Denise Kirschner and John Carl Panetta, 1998, Journal of Mathematical Biology, 37, 235-252. PubMed ID: 9785481